MNXR185369: reaction in the MetaNetX namespace

Reaction: C35-phenolcarboxyphthiodiolenone (MNXM164641) + ACP (MNXM740696) = O-(S-C35-(phenol)carboxyphthiodiolenoneylpantetheine-4'-phosphoryl)-L-serine residue (MNXM164642) + H2O (WATER)
Not balanced or not checked.
Compounds:
- C35-phenolcarboxyphthiodiolenone (MNXM164641; metacycM:CPD-18670), C35H57O6, charge -1, SMILES C/C(=C\CCC[C@@H](O)C[C@H](O)CCCCCCCCCCCCCCCCC1=CC=C(O)C=C1)C(=O)C(C)C(=O)[O-]
- ACP (MNXM740696; seedM:cpd11493)
- O-(S-C35-(phenol)carboxyphthiodiolenoneylpantetheine-4'-phosphoryl)-L-serine residue (MNXM164642; chebi:142259), C49H81N3O13PS*2, charge -1, SMILES [*]N[C@@H](COP(=O)([O-])OCC(C)(C)[C@@H](O)C(=O)NCCC(=O)NCCSC(=O)C(C)C(=O)/C(C)=C/CCC[C@@H](O)C[C@H](O)CCCCCCCCCCCCCCCCC1=CC=C(O)C=C1)C([*])=O
- H2O (WATER; mnx:WATER), H2O, charge 0, SMILES [H]O[H]

The same reaction in each source database:
- ModelSEED rxn43789: H2O + phenolcarboxyphthiodiolenone-PpsAE-PKS = H+ + ACP + (4E)-9,11-dihydroxy-27-(4-hydroxyphenyl)-2,4-dimethyl-3-oxoheptacos-4-enoate
